ethanol degradation IV

Organisms with evidence: Homo sapiens, Paracoccus denitrificans PD1222, Corynebacterium glutamicum ATCC 13032, Antirrhinum majus, Saccharomyces cerevisiae, Cupriavidus necator, Escherichia coli str. K-12 substr. MG1655
Source: MetaCyc

Reaction steps:
1. ethanol + hydrogen peroxide => 2 H2O + acetaldehyde (EC 1.11.1.6; RXN66-1)
   enzyme: ethanol peroxidase [Homo sapiens], encoded by CAT (P04040)
2. acetaldehyde + H2O + NAD+ => acetate + NADH + 2 H+ (EC 1.2.1.3; RXN66-3)
   enzyme: acetaldehyde dehydrogenase (NAD+) [Paracoccus denitrificans], encoded by adh (Pden_2366)
   enzyme: acetaldehyde dehydrogenase, gene not recorded (protein benzaldehyde dehydrogenase)
   enzyme: acetaldehyde dehydrogenase [Corynebacterium glutamicum], encoded by ald (Q8NLZ0)
   enzyme: acetaldehyde dehydrogenase [Homo sapiens], encoded by ALDH2 (P05091)
   enzyme: acetaldehyde dehydrogenase [Homo sapiens], encoded by ALDH3A2 (P51648); located in peroxisomal membrane, endoplasmic reticulum
   enzyme: acetaldehyde dehydrogenase [Antirrhinum majus], encoded by BALDH
3. coenzyme A + acetate + ATP <=> acetyl-CoA + diphosphate + AMP (EC 6.2.1.1; ACETATE--COA-LIGASE-RXN)
   enzyme: acetyl-coA synthetase [Homo sapiens], encoded by ACAS2 (Q9NR19); inhibited by propanoate (competitive), acetoacetate (competitive); located in cytosol
   enzyme: acetyl CoA synthetase [Saccharomyces cerevisiae], encoded by ACS1 (YAL054C), ACS2 (YLR153C)
   enzyme: acetate:CoA ligase (AMP-forming) [Cupriavidus necator], encoded by acsA (H16_A2525); activated by 3-hydroxypropanoate (allosteric)
   enzyme: acetyl-CoA synthetase (AMP-forming) [Escherichia coli], encoded by acs (b4069); cofactors: Mg2+; located in cytosol

Genes (11): CAT, adh, ald, ALDH2, ALDH3A2, BALDH, ACAS2, ACS1, ACS2, acsA, acs

Identifier: PWY66-162
Pathway class: Ethanol Degradation
Expected taxonomic range: Metazoa
Key reactions: ethanol peroxidase
